Thiosulfate-binding protein (cysP, PA1493)

Organism: Pseudomonas aeruginosa PAO1
Location: Periplasm
General function: Involved in transporter activity
Specific function: Part of the ABC transporter complex cysAWTP (TC 3.A.1.6.1) involved in sulfate/thiosulfate import. This protein specifically binds thiosulfate and is involved in its transmembrane transport

Metabolites
Adenosine triphosphate; ADP; Hydrogen ion; Molybdate; Phosphate; Selenite; Selenocystathionine; Sulfate; Thiosulfate; Water

Gene Ontology
Component: cell part; outer membrane-bounded periplasmic space; periplasmic space
Function: anion transmembrane transporter activity; inorganic anion transmembrane transporter activity; ion transmembrane transporter activity; secondary active sulfate transmembrane transporter activity; substrate-specific transmembrane transporter activity; sulfate transmembrane transporter activity; sulfate transmembrane-transporting ATPase activity; transmembrane transporter activity; transporter activity
Process: anion transport; establishment of localization; inorganic anion transport; ion transport; sulfate transport; transport